MNXR170154: reaction in the MetaNetX namespace

Reaction: 7beta-hydroxy-3,12-dioxo-5beta-cholan-24-oate (MNXM13401) + NADP(+) (MNXM5) = H(+) (MNXM1) + dehydrocholate (MNXM27639) + NADPH (MNXM738702)
Mass and charge balanced.
Compounds:
- 7beta-hydroxy-3,12-dioxo-5beta-cholan-24-oate (MNXM13401; chebi:137882), C24H35O5, charge -1, SMILES C[C@H](CCC(=O)[O-])[C@H]1CC[C@H]2[C@@H]3[C@@H](O)C[C@@H]4CC(=O)CC[C@]4(C)[C@H]3CC(=O)[C@]12C
- NADP(+) (MNXM5; chebi:58349), C21H25N7O17P3, charge -3, SMILES NC(=O)C1=CC=C[N+]([C@@H]2O[C@H](COP(=O)([O-])OP(=O)([O-])OC[C@H]3O[C@@H](N4C=NC5=C4N=CN=C5N)[C@H](OP(=O)([O-])[O-])[C@@H]3O)[C@@H](O)[C@H]2O)=C1
- H(+) (MNXM1; mnx:PROTON), H, charge 1, SMILES [H+]
- dehydrocholate (MNXM27639; chebi:137881), C24H33O5, charge -1, SMILES C[C@H](CCC(=O)[O-])[C@H]1CC[C@H]2[C@@H]3C(=O)C[C@@H]4CC(=O)CC[C@]4(C)[C@H]3CC(=O)[C@]12C
- NADPH (MNXM738702; chebi:57783), C21H26N7O17P3, charge -4, SMILES NC(=O)C1=CN([C@@H]2O[C@H](COP(=O)([O-])OP(=O)([O-])OC[C@H]3O[C@@H](N4C=NC5=C4N=CN=C5N)[C@H](OP(=O)([O-])[O-])[C@@H]3O)[C@@H](O)[C@H]2O)C=CC1

The same reaction in each source database:
- Rhea 53860: 7beta-hydroxy-3,12-dioxo-5beta-cholan-24-oate + NADP(+) = dehydrocholate + NADPH + H(+)
